Kinetic measurements of one enzymatic reaction
Thauera aromatica: benzoyl-CoA reductase (EC 1.3.7.8), bcrA (O87876), bcrB (O87875), bcrC (O87874), bcrD (O87877). Source: Benzoyl-coenzyme A reductase (dearomatizing), a key enzyme of anaerobic aromatic metabolism. ATP dependence of the reaction, purification and some properties of the enzyme from Thauera aromatica strain K172 (PMID 8575453).
  reverse direction; rate law Michaelis-Menten; pH 7.3, 37 °C; concentration(Reduced acceptor) 0.0005 M, concentration(Hydroxylamine) 0 to 0.001 M, concentration(ATP) 0.005 M, Km(Hydroxylamine) 0.00015 M

Reaction: 2 ADP + 2 Phosphate + H2O + NH3 + Acceptor <-> 2 ATP + Hydroxylamine + Reduced acceptor (SABIO-RK)
MetaNetX Reaction: MNXR106452